Text mining of the figure suggests these Homo sapiens genes: LYST, CHRDL1

Caption: Biosynthetic pathway of anthocyanidins of cherry fruits under rain-shelter covering. Responsive progression of gene expression under sheltered conditions compared with that under unsheltered conditions, indicated in six-box strings (including UF35, 45, 55, SF35, 45, and 55). Heat maps were drawn using log2-transformed FPKM values
Paper: Comparative transcriptome analysis reveals the molecular regulation underlying the adaptive mechanism of cherry (Cerasus pseudocerasus Lindl.) to shelter covering. Tian Tian, et al. BMC Plant Biol. 2020;20:27. PMC6967096, F12
Pathway figure: Biosynthetic pathway of anthocyanidins of cherry fruits under rain-shelter covering
